TLK1 (tousled like kinase 1)
Homo sapiens, CollecTRI2

Regulator class: candidate transcription cofactor
Content: signed links from curated resources and from text mining of abstracts (ExTRI2); counts in brackets are statements of an increase or a decrease

Activated targets (3):
- AKT1 (AKT serine/threonine kinase 1): ExTRI2 (2 up, 0 down); PMID 35366279
- ATR (ATR checkpoint kinase): ExTRI2; PMID 28426283
- CHEK1 (checkpoint kinase 1): ExTRI2; PMID 28426283

Repressed targets (6):
- POU5F1 (POU class 5 homeobox 1): ExTRI2; PMID 29321513
- RIPK1 (receptor interacting serine/threonine kinase 1): ExTRI2 (0 up, 2 down); PMID 32445866, 33985875
- MAPK1 (mitogen-activated protein kinase 1): ExTRI2 (1 up, 1 down); PMID 34181173
- NANOG (Nanog homeobox): ExTRI2; PMID 29321513
- PANX1 (pannexin 1): ExTRI2 (1 up, 1 down); PMID 34181173
- SOX2 (SRY-box transcription factor 2): ExTRI2; PMID 29321513

Targets with no sign in the literature, given a positive sign by the database's default rules (7):
- TIPARP (TCDD inducible poly(ADP-ribose) polymerase): ExTRI2; PMID 31311824
- RAD54L (RAD54 like): ExTRI2; PMID 37439356
- AKTIP (AKT interacting protein): ExTRI2; PMID 35582542
- PEG3 (paternally expressed 3): ExTRI2; PMID 17054786, 28708136
- MAPKAPK5 (MAPK activated protein kinase 5): ExTRI2; PMID 35582542
- RAD9A (RAD9 checkpoint clamp component A): ExTRI2; PMID 29383801
- DDX5 (DEAD-box helicase 5): ExTRI2; PMID 15950181
